Regulatory module: Module M84: tricarboxylic acid cycle
Species: Bacillus subtilis subsp. subtilis str. 168
Database: Abasy Atlas
Enriched processes: tricarboxylic acid cycle (GO:0006099, q = 1.2e-05); aerobic respiration (GO:0009060, q = 4.4e-02); aerobic electron transport chain (GO:0019646, q = 4.4e-02); ATP synthesis coupled electron transport (GO:0042773, q = 1.5e-08); cellular carbohydrate metabolic process (GO:0044262, q = 2.3e-03)
Method: natural decomposition of the regulatory network into locally independent modules

Genes:
- citB: aconitate hydratase
- citZ: citrate synthase 2
- icd: isocitrate dehydrogenase
- mdh: malate dehydrogenase
- qoxA: quinol oxidase subunit 2
- qoxB: quinol oxidase subunit 1
- qoxC: quinol oxidase subunit 3
- qoxD: quinol oxidase subunit 4
- ykuM
- yneN: thioredoxin
